Review of the Developments of Bacterial Medium-Chain-Length Polyhydroxyalkanoates (mcl-PHAs)
Review of the Developments of Bacterial Medium-Chain-Length Polyhydroxyalkanoates (mcl-PHAs). V. Uttej Nandan Reddy, et al. Bioengineering (Basel). 2022 May;9(5):225. PMC9137849, F2

Metabolic pathway involved in the synthesis of mcl-PHA from CO2 in Rhodospirillum rubrum. This figure was generated with the information from []. 1: Ribulose 1,5-bisphosphate carboxylase; 2: Pyruvate synthase; 3: 3-hydroxyacyl-ACP thioesterase; 4: MCL fatty acid CoA ligase; 5: PHA synthase.
